MNXR199778: reaction in the MetaNetX namespace

Reaction: diphosphate + an L-tyrosyl-[L-tyrosyl-carrier protein] + AMP = a holo-[L-tyrosyl-carrier protein] + ATP + L-tyrosine
Mass and charge balanced.
Compounds:
- diphosphate (MNXM11; chebi:33019), HO7P2, charge -3, SMILES [H]OP(=O)([O-])OP(=O)([O-])[O-]
- an L-tyrosyl-[L-tyrosyl-carrier protein] (MNXM1563152; metacycM:Tyr-Tyrosyl-Carrier-Proteins), C23H35N4O10PS*2, charge 0, SMILES [*]N[C@@H](COP(=O)([O-])OCC(C)(C)[C@@H](O)C(=O)NCCC(=O)NCCSC(=O)[C@@H]([NH3+])CC1=CC=C(O)C=C1)C([*])=O
- AMP (MNXM728294; chebi:456215), C10H12N5O7P, charge -2, SMILES NC1=NC=NC2=C1N=CN2[C@@H]1O[C@H](COP(=O)([O-])[O-])[C@@H](O)[C@H]1O
- a holo-[L-tyrosyl-carrier protein] (MNXM1562916; metacycM:Holo-Tyrosyl-Carrier-Proteins), C14H25N3O8PS*2, charge -1, SMILES [*]N[C@@H](COP(=O)([O-])OCC(C)(C)[C@@H](O)C(=O)NCCC(=O)NCCS)C([*])=O
- ATP (MNXM3; chebi:30616), C10H12N5O13P3, charge -4, SMILES NC1=NC=NC2=C1N=CN2[C@@H]1O[C@H](COP(=O)([O-])OP(=O)([O-])OP(=O)([O-])[O-])[C@@H](O)[C@H]1O
- L-tyrosine (MNXM76; chebi:58315), C9H11NO3, charge 0, SMILES [NH3+][C@@H](CC1=CC=C(O)C=C1)C(=O)[O-]
EC numbers: 6.2.1.M39

The same reaction in each source database:
- MetaCyc RXN-23087: L-tyrosine + a holo-[L-tyrosyl-carrier protein] + ATP => an L-tyrosyl-[L-tyrosyl-carrier protein] + AMP + diphosphate
